# Putative hyaluronan receptor for endocytosis (gene hare, UniProt Q864U4, BMDBP02234)

Organism: Bos taurus
Type: enzyme
General function: Involved in hyaluronic acid binding

## Associated metabolites
Hyaluronic acid; Hyaluronan